Regulated entity: CENPA
Type: protein
Organism: Homo sapiens
Identifier: P49450
Protein name: Histone H3-like centromeric protein A

Curated causal relations that act on it:
- HJURP (Holliday junction recognition protein) up-regulates the activity of CENPA by binding.
  Evidence (PMID 19410544; Homo sapiens, HeLa cell): Here we demonstrate that prenucleosomal CENP-A is complexed with histone H4, nucleophosmin 1, and HJURP. Recruitment of new CENP-A into nucleosomes at replicated centromeres is dependent on HJURP. Recognition by HJURP is mediated through the centromere targeting domain (CATD) of CENP-A, a region that we demonstrated previously to induce a unique conformational rigidity to both the subnucleosomal CENP-A heterotetramer and the corresponding assembled nucleosome. We propose HJURP to be a cell-cycle-regulated CENP-A-specific histone chaperone required for centromeric chromatin assembly.
- NPM1 (Nucleophosmin) up-regulates the activity of CENPA by binding.
  Evidence (PMID 19410544; Homo sapiens, HeLa cell): Here we demonstrate that prenucleosomal CENP-A is complexed with histone H4, nucleophosmin 1, and HJURPA minority of NPM1 cofractionated with prenucleosomal CENP-A, consistent with only a small proportion of total NPM1 stably associated with CENP-A. The partial overlap of NPM1 and HJURP with each other supports their formation of distinct prenucleosomal complexes with CENP-A. it is also possible that NPM1 plays a non essential role in the assembly of CENP-A nucleosomes or the nucleophosmin paralogues NPM2 and NPM3 may compensate for the absence of NPM1.
- CDK1 (Cyclin-dependent kinase 1) destabilizes CENPA by phosphorylation at Ser68 (LIRKLPFsRLAREIC).
  Evidence (PMID 34758320; Homo sapiens, HeLa cell): Here, we report that the phosphorylation of CENP-A Ser68 primes the ubiquitin-proteasome-mediated proteolysis of CENP-A during mitotic phase in human cultured cells.the mitotic CENP-A degradation specifically depends on Cdk1 activity.
- AURKB (Aurora kinase B) acts, with unknown effect, on CENPA by phosphorylation at Ser7 (sRKPEAPR).
  Evidence (PMID 11756469; Homo sapiens, HeLa cell): CENP-A–GST constructs were prepared in which Ser7 was mutated to alanine or glutamic acid. Phosphorylation of these proteins by Aurora B was reduced by 50%, demonstrating that Ser7 is a kinase substrate   Therefore, under the short term induction conditions used in these experiments, we can conclude that CENP-A Ser7 mutations do not grossly interfere with kinetochore formation, spindle assembly, or cell cycle progression.